Reactions and enzymes of one metabolic pathway
1. ATP + anthranilate + CoA = AMP + diphosphate + anthraniloyl-CoA
   enzyme: medium-chain acyl-CoA ligase (EC 6.2.1.2) [Homo sapiens ACSM2A, ACSM2B, ACSF2, ACSL3, ACSL6, ACSM1, ACSM3, ACSM4, ACSM5, ACSM6; Mus musculus Acsf2, Acsl3, Acsl6, Acsm1, Acsm2, Acsm3, Acsm4, Acsm5; Arabidopsis thaliana AAE11, AAE7]; benzoate-CoA ligase (EC 6.2.1.25) [Homo sapiens ACSM2A, ACSM2B, ACSM1; Mus musculus Acsm1, Acsm2; Arabidopsis thaliana AAE20]; anthranilate-CoA ligase (EC 6.2.1.32)
   note: natural substrates
   ids: KEGG R00982; MetaCyc AMINOBENZCOALIG-RXN; BRENDA BR48384
2. Anthraniloyl-CoA + 2 H+ <=> Benzoyl-CoA + Ammonia
   enzyme: no enzyme assigned;  (EC 1.4)
   note: natural substrates
   ids: KEGG R05585; MetaCyc AMBENCOATHAUERA-RXN
Gene names in square brackets are Swiss-Prot proteins with that EC number.

Pathway: anthranilate degradation III (anaerobic) (MetaCyc pathway; reactions matched in BKMS-react)